MNXR134773: reaction in the MetaNetX namespace

Reaction: Rifamycin W (MNXM734367) = Rifamycin W-hemiacetal (MNXM737774) + methane (MNXM739586)
Not balanced or not checked.
Compounds:
- Rifamycin W (MNXM734367; chebi:32099), C35H45NO11, charge 0, SMILES CC1=C(O)C2=C3C(=O)C=C(NC(=O)/C(C)=C\C=C\[C@H](C)[C@H](O)[C@@H](C)[C@@H](O)[C@@H](C)[C@H](O)[C@H](C)[C@@H](O)[C@@H](CO)/C=C(\C)C2=O)C(=O)C3=C1O
- Rifamycin W-hemiacetal (MNXM737774; chebi:34949), C35H43NO11, charge 0, SMILES CC1=C(O)C2=C3C(=O)C=C(NC(=O)/C(C)=C\C=C\[C@H](C)[C@H](O)[C@@H](C)[C@@H](O)[C@@H](C)[C@@H]4OC(O)[C@@H](/C=C(\C)C2=O)[C@H](O)[C@H]4C)C(=O)C3=C1O
- methane (MNXM739586; chebi:16183), CH4, charge 0, SMILES [H]C([H])([H])[H]

The same reaction in each source database:
- ModelSEED rxn04799: Rifamycin W = Methane + Rifamycin W-hemiacetal
